Organism: Cutibacterium acnes (strain DSM 16379 / KPA171202) (Propionibacterium acnes)

Member: tRNA (guanine-N(7)-)-methyltransferase, gene trmB (PPA1808), UniProt Q6A6S9, EC 2.1.1.33
  guanosine(46) in tRNA + S-adenosyl-L-methionine = N(7)-methylguanosine(46) in tRNA + S-adenosyl-L-homocysteine [RHEA:42708]
  Function: Catalyzes the formation of N(7)-methylguanine at position 46 (m7G46) in tRNA.
  Evidence for the pathway: by sequence model

Pathway: N(7)-methylguanine-tRNA biosynthesis (trna modification) in Cutibacterium acnes (strain DSM 16379 / KPA171202) (Propionibacterium acnes).
